Organism: Homo sapiens
Location: Cytoplasmic
General function: Involved in DNA binding
Domains: Hormone_recep (PF00104), zf-C4 (PF00105), PPARgamma_N (PF12577)

## Associated metabolites
Tridecanoic acid; Myristic acid; Palmitic acid; Heptadecanoyl CoA; Stearic acid; Arachidonic acid; Arachidic acid; Heptadecanoic acid; Pentadecanoic acid

## Gene Ontology
Component: nucleus; intracellular membrane-bounded organelle; membrane-bounded organelle; organelle
Function: cation binding; sequence-specific dna binding transcription factor activity; steroid hormone receptor activity; ligand-dependent nuclear receptor activity; sequence-specific dna binding; receptor activity; dna binding; nucleic acid binding; signal transducer activity; molecular transducer activity; ion binding; metal ion binding; binding; transition metal ion binding; zinc ion binding
Process: regulation of macromolecule metabolic process; biological regulation; regulation of biological process; regulation of metabolic process; regulation of transcription, dna-dependent; regulation of transcription; regulation of gene expression

## References
PMID 8125298, PMID 9373149

Protein: Peroxisome proliferative activated receptor gamma isoform 2 variant (UniProt Q53EW1, HMDBP11391)